A biochemical reaction

Equation
S-Adenosyl-L-methionine + 2,7,4'-Trihydroxyisoflavanone <=> S-Adenosyl-L-homocysteine + 2,7-Dihydroxy-4'-methoxyisoflavanone

Compounds
* S-Adenosyl-L-methionine (C00019, C15H22N6O5S)
* S-Adenosyl-L-homocysteine (C00021, C14H20N6O5S)
* 2,7,4'-Trihydroxyisoflavanone (C15567, C15H12O5)
* 2,7-Dihydroxy-4'-methoxyisoflavanone (C16190, C16H14O5)

Substrate-product pairs
* S-Adenosyl-L-methionine / S-Adenosyl-L-homocysteine (RC00003)
* 2,7,4'-Trihydroxyisoflavanone / 2,7-Dihydroxy-4'-methoxyisoflavanone (RC00392)

Pathways
* Isoflavonoid biosynthesis (map00943)

This reaction is S-adenosyl-L-methionine:isoflavone 4'-O-methyltransferase.
KEGG reaction R07722

Enzymes
* 2,7,4'-trihydroxyisoflavanone 4'-O-methyltransferase (EC 2.1.1.212)

Orthologs
* 2,7,4'-trihydroxyisoflavanone 4'-O-methyltransferase / isoflavone 4'-O-methyltransferase (HI4OMT, K13259)

Cross-references
* RHEA: 31374
